Relations of Homo sapiens HS3ST4 in Comparative Toxicogenomics Database, through Pathway Commons
This database curates links between chemicals and genes. Its gene-to-gene pairs are inferred by rule, often only because both genes are linked to the same chemical, so the cited papers may not show a direct effect.

HS3ST4 has its expression controlled by NOG [PMID 27188386].
HS3ST4 is affected by CGP 52608 [PMID 28238834]; Resveratrol [PMID 23557933]; aflatoxin B1 [PMID 27153756]; benzo[a]pyrene [PMID 27901495]; dorsomorphin [PMID 27188386]; doxorubicin [PMID 30031762]; phenylmercury acetate [PMID 26272509, 27188386]; valproic acid [PMID 25979313]; vorinostat [PMID 27188386].
HS3ST4 is in a complex with RORA.